(GlcN)1 (Man)4 (EtN)3 (P)3 (protein)1 (Ino-P)1
KEGG glycan G13353

[Properties]
Composition: (GlcN)1 (Man)4 (EtN)3 (P)3 (protein)1 (Ino-P)1

[Pathways]
Glycosylphosphatidylinositol (GPI)-anchor biosynthesis (map00563)
Metabolic pathways (map01100)

[Comment]
Same as: C22966 C22967 C22968

[References]
Kinoshita T and Fujita M. Biosynthesis of GPI-anchored proteins: special emphasis on GPI lipid remodeling. J Lipid Res 57:6-24 (2016) PMID:26563290
